Reaction catalysed:
- Selective hydrolysis of -Xaa-Xaa-|-Yaa- bonds in which each of the Xaa can be either Arg or Lys and Yaa can be either Ser or Ala
Cofactors recorded on its proteins: Mn(2+) (15), Mg(2+) (6)

Swiss-Prot proteins (63 in 63 organisms):
- Alkhumra hemorrhagic fever virus (ALKV) (Alkhurma hemorrhagic fever virus): Q91B85
- Banzi virus (BANV): C8XPA8
- Bussuquara virus (BUSV): Q32ZE0
- Dengue virus type 1 (strain Brazil/97-11/1997) (DENV-1): P27909
- Dengue virus type 1 (strain Nauru/West Pac/1974) (DENV-1): P17763
- Dengue virus type 1 (strain Singapore/S275/1990) (DENV-1): P33478
- Dengue virus type 2 (isolate Thailand/0168/1979) (DENV-2): P14337
- Dengue virus type 2 (strain 16681-PDK53) (DENV-2): P29991
- Dengue virus type 2 (strain Jamaica/1409/1983) (DENV-2): P07564
- Dengue virus type 2 (strain Peru/IQT2913/1996) (DENV-2): Q9WDA6
- Dengue virus type 2 (strain Puerto Rico/PR159-S1/1969) (DENV-2): P12823
- Dengue virus type 2 (strain Thailand/16681/1984) (DENV-2): P29990
- Dengue virus type 2 (strain Thailand/NGS-C/1944) (DENV-2): P14340
- Dengue virus type 2 (strain Tonga/EKB194/1974) (DENV-2): P27914
- Dengue virus type 3 (strain China/80-2/1980) (DENV-3): Q99D35
- Dengue virus type 3 (strain Martinique/1243/1999) (DENV-3): pol (Q6YMS3)
- Dengue virus type 3 (strain Philippines/H87/1956) (DENV-3): P27915
- Dengue virus type 3 (strain Singapore/8120/1995) (DENV-3): Q5UB51
- Dengue virus type 3 (strain Sri Lanka/1266/2000) (DENV-3): pol (Q6YMS4)
- Dengue virus type 4 (strain Dominica/814669/1981) (DENV-4): P09866
- Dengue virus type 4 (strain Philippines/H241/1956) (DENV-4): Q58HT7
- Dengue virus type 4 (strain Singapore/8976/1995) (DENV-4): Q5UCB8
- Dengue virus type 4 (strain Thailand/0348/1991) (DENV-4): Q2YHF0
- Dengue virus type 4 (strain Thailand/0476/1997) (DENV-4): Q2YHF2
- Edge Hill virus (EHV): C8XPB2
- Ilheus virus (ILHV): Q32ZD7
- Japanese encephalitis virus (strain Jaoars982) (JEV): P32886
- Japanese encephalitis virus (strain M28) (JEV): G3FEX6
- Japanese encephalitis virus (strain Nakayama) (JEV): P14403
- Japanese encephalitis virus (strain SA(v)) (JEV): P19110
- Japanese encephalitis virus (strain SA-14) (JEV): P27395
- Kokobera virus (KOKV): Q32ZD5
- Kunjin virus (strain MRM61C): P14335
- Kyasanur forest disease virus (KFDV): D7RF80
- Langat virus (strain TP21): P29837
- Louping ill virus (LIV): P22338
- Louping ill virus (isolate Grouses/Scotland/K/1980) (LIV): P35765
- Mosquito cell fusing agent (CFA flavivirus): P33515
- Murray valley encephalitis virus (strain MVE-1-51) (MVEV): P05769
- Omsk hemorrhagic fever virus (OHFV): Q7T6D2
- Rocio virus (ROCV): Q32ZD4
- St. louis encephalitis virus (strain MS1-7): P09732
- Tembusu virus (TMUV): G1CRV4
- Tick-borne encephalitis virus (strain Hypr) (TBEV): Q01299
- Tick-borne encephalitis virus European subtype (strain Neudoerfl) (NEUV) (Neudoerfl virus): P14336
- Tick-borne encephalitis virus Far Eastern subtype (strain Sofjin) (SOFV) (Sofjin virus): P07720
- Tick-borne powassan virus (strain LB) (POWV) (Powassan virus): Q04538
- Usutu virus (USUV): Q5WPU5
- Wesselsbron virus (WSLV): C5H431
- West Nile virus (WNV): P06935
- West Nile virus (strain NY-99) (WNV) (West Nile virus (strain NY-1999)): GP1 (Q9Q6P4)
- Yellow fever virus (isolate Angola/14FA/1971) (YFV): Q1X881
- Yellow fever virus (isolate Ethiopia/Couma/1961) (YFV): Q074N0
- Yellow fever virus (isolate Ivory Coast/1999) (YFV): Q6J3P1
- Yellow fever virus (isolate Ivory Coast/85-82H/1982) (YFV): Q98803
- Yellow fever virus (isolate Uganda/A7094A4/1948) (YFV): Q1X880
- Yellow fever virus (strain 17D vaccine) (YFV): P03314
- Yellow fever virus (strain French neurotropic vaccine FNV) (YFV): Q89277
- Yellow fever virus (strain Ghana/Asibi/1927) (YFV): Q6DV88
- Yellow fever virus (strain Trinidad/TRINID79A/1979) (YFV): Q9YRV3
- Zika virus (ZIKV): Q32ZE1
- Zika virus (isolate ZIKV/Human/Cambodia/FSS13025/2010) (ZIKV): A0A142I5B9
- Zika virus (isolate ZIKV/Human/French Polynesia/10087PF/2013) (ZIKV): A0A024B7W1

This is EC 3.4.21.91, flavivirin.
Other names: NS2B-3 proteinase; Yellow fever virus protease
Class: Hydrolases (EC 3.-.-.-) > Acting on peptide bonds (peptidases) (EC 3.4.-.-) > Serine endopeptidases (EC 3.4.21.-)
